mevalonolactone
Mus musculus, Comparative Toxicogenomics Database, MeSH C015367

Effects on cell and tissue processes:
- mevalonolactone inhibits the reaction [Simvastatin results in increased apoptotic process], in Colon, Cell Line, Tumor (PMID 20883752)
- mevalonolactone inhibits the reaction [geraniol results in increased negative regulation of cell population proliferation], in Leukocytes, Tumor Cells, Cultured (PMID 1988098)
- mevalonolactone inhibits the reaction [Lovastatin results in increased negative regulation of cell population proliferation], in Leukocytes, Tumor Cells, Cultured (PMID 1988098)
- mevalonolactone inhibits the reaction [Simvastatin results in increased response to oxidative stress], in Colon, Cell Line, Tumor (PMID 20883752)
